MNXR157595: Galactolipid galactosyltransferase(20:5(5Z,8Z,11Z,14Z,17Z)/16:1(9Z))

Reaction: 1,2-Diacyl-sn-glycerol(20:5(5Z,8Z,11Z,14Z,17Z)/16:3(6Z,9Z,12Z)) (MNXM1091566) + Digalactosyl-diacylglycerol(20:5(5Z,8Z,11Z,14Z,17Z)/16:1(9Z)) (MNXM1092845) = 1,2-Diacyl-3-O-galactosyl-sn-glycerol(20:5(5Z,8Z,11Z,14Z,17Z)/16:1(9Z)) (MNXM1093378) + 1,2-Diacyl-3-O-galactosyl-sn-glycerol(20:5(5Z,8Z,11Z,14Z,17Z)/16:3(6Z,9Z,12Z)) (MNXM1093380)
Not balanced or not checked.
Compounds:
- 1,2-Diacyl-sn-glycerol(20:5(5Z,8Z,11Z,14Z,17Z)/16:3(6Z,9Z,12Z)) (MNXM1091566; biggM:12dgr205n3163n4)
- Digalactosyl-diacylglycerol(20:5(5Z,8Z,11Z,14Z,17Z)/16:1(9Z)) (MNXM1092845; biggM:dgdg205n31619Z)
- 1,2-Diacyl-3-O-galactosyl-sn-glycerol(20:5(5Z,8Z,11Z,14Z,17Z)/16:1(9Z)) (MNXM1093378; biggM:mgdg205n31619Z)
- 1,2-Diacyl-3-O-galactosyl-sn-glycerol(20:5(5Z,8Z,11Z,14Z,17Z)/16:3(6Z,9Z,12Z)) (MNXM1093380; biggM:mgdg205n3163n4)

The same reaction in each source database:
- BiGG GGGT_EPA_HDE_16_h (Galactolipid galactosyltransferase(20:5(5Z,8Z,11Z,14Z,17Z)/16:1(9Z))): Digalactosyl-diacylglycerol(20:5(5Z,8Z,11Z,14Z,17Z)/16:1(9Z)) + 1,2-Diacyl-sn-glycerol(20:5(5Z,8Z,11Z,14Z,17Z)/16:3(6Z,9Z,12Z)) = 1,2-Diacyl-3-O-galactosyl-sn-glycerol(20:5(5Z,8Z,11Z,14Z,17Z)/16:1(9Z)) + 1,2-Diacyl-3-O-galactosyl-sn-glycerol(20:5(5Z,8Z,11Z,14Z,17Z)/16:3(6Z,9Z,12Z))
